MNXR121428: reaction in the MetaNetX namespace

Reaction: (10bR,4aS)-oxomaritidine (MNXM163934) + a reduced two electron carrier (MNXM36) = Maritinamine (MNXM168297) + Acceptor (MNXM8975)
Not balanced or not checked.
Compounds:
- (10bR,4aS)-oxomaritidine (MNXM163934; chebi:146208), C16H20NO3, charge 1, SMILES COC1=C(O)C=C2C[NH+]3CC[C@@]4(CCC(=O)C[C@H]34)C2=C1
- a reduced two electron carrier (MNXM36; metacycM:Donor-H2), H4*, charge 0, SMILES [H][*]([H])([H])[H]
- Maritinamine (MNXM168297; keggC:C21639), C16H21NO3, charge 0, SMILES COC1=CC2=C(C=C1O)CN1CC[C@@]23CC[C@@H](O)C[C@H]13
- Acceptor (MNXM8975; keggC:C00028)
EC numbers: 1.1

The same reaction in each source database:
- MetaCyc RXN-18129: maritinamine + an oxidized electron carrier <= (10bR,4aS)-oxomaritinamine + a reduced two electron carrier
- ModelSEED rxn43889: Acceptor + maritinamine = Donor-H2 + (10bR,4aS)-oxomaritinamine
